Automatic matches of the figure's words to Homo sapiens gene names (unchecked): ACO2, SIRT3, ACAA2, HADHA, ACY1, MDH2, HADH, FH, SDHA
Automatic matches of the figure's words to Mus musculus gene names (unchecked): Aco2, Sirt3, Acaa2, Hadha, Acy1, Mdh2, Hadh, Eh, fh, Sdha

Caption: Targets of acetylation/deacetylation in metabolic pathways known to affect I/R injury. Sirt 3 is known to deacetylate many mitochondrial enzymes that can contribute to I/R injury. Increased Sirt 3 activity is beneficial in cardiac disease whereas inhibition of class I HDAC activity is protective. Therefore, it appears that Sirt 3 and the mitochondrial HDAC1 may target the deacetylation of unique sets of lysine’s in the mitochondria. The acetylation of some of those lysine’s affecting pathway activity beneficial for cardioprotection in I/R and some contributing to I/R injury.
Paper: Regulation of Metabolism by Mitochondrial Enzyme Acetylation in Cardiac Ischemia-Reperfusion Injury. Daniel J. Herr, et al. Biochim Biophys Acta Mol Basis Dis. ;1866(6):165728-165728. PMC7872201, F1
Pathway figure: Targets of acetylation/deacetylation in metabolic pathways known to affect I/R injury
